Cell-specific effects of SHP2 T cells and myeloid cells
SHP2: A Redox-Sensitive Regulator Linking Immune Checkpoint Inhibitor Therapy to Cancer Treatment and Vascular Risk. Silvia Fernanda López Moreno, et al. Antioxidants (Basel). 2025 Dec;14(12). PMC12729712, F6

Cell-specific effects of SHP2 T cells and myeloid cells. (A) In T cells, PD-1 engagement by PD-L1 recruits SHP2 to phosphorylated ITIM and ITSM, leading to the dephosphorylation of TCR signaling components (CD3ζ, ZAP70, PI3K). This suppresses downstream pathways (PI3K-AKT, Ras-ERK), reduces IL-2 production, and decreases phosphorylation of co-stimulatory protein CD28, which in turn decreases co-stimulatory engagement. (B) In myeloid cells, PD-1–SHP2 signaling inhibits differentiation by reducing HOXA10 and IRF8, while in macrophages, it regulates CSF-1/CSF-1R and CD47/SIRPα pathways [5]. SHP2 promotes immunosuppressive M2 polarization through the stabilization of PPARg [54] and tumor-associated macrophage formation, thereby limiting anti-tumor immunity and contributing to resistance to checkpoint inhibitor therapy. SHP2 may also contribute to an increase in CSF-1 and CSF-1R expression. Additionally, upon CD47 engagement, SIRPα recruits SHP2, which is deneddylated by SENP8, leading to its activation and subsequent dephosphorylation of substrates at the phagocytic cup, thereby inhibiting phagocytosis. Created in BioRender. Pereda, C. (2026) https://BioRender.com/rbj0i0b

Possible Homo sapiens genes, matched automatically to the figure's text: CD37, ZAP70, CD28, IRF8, HOXA10, CD86, CD80, CD47, SIRPA, SENP8
